Organism: Homo sapiens
EC: 3.6.4.-
Specific function: ATP-dependent chromatin-remodeling factor which functions as substrate recognition component of the transcription regulatory histone acetylation (HAT) complex SAGA. Regulates polymerase II transcription. Also required for efficient transcription by RNA polymerase I, and more specifically the polymerase I transcription termination step. Regulates negatively DNA replication. Not only involved in transcription-related chromatin-remodeling, but also required to maintain a specific chromatin configuration across the genome. Is also associated with histone deacetylase (HDAC) activity (By similarity). Required for the bridging of SNF2, the FACT complex, the PAF complex as well as the U2 snRNP complex to H3K4me3. Functions to modulate the efficiency of pre-mRNA splicing in part through physical bridging of spliceosomal components to H3K4me3. Required for maintaining open chromatin and pluripotency in embryonic stem cells.
Domains: DUF4208 (PF13907)

Associated metabolites:
Adenosine triphosphate; Water; ADP; Phosphate

Gene Ontology:
Biological process: regulation of transcription from RNA polymerase II promoter; chromatin remodeling; transcription, DNA-dependent
Cellular component: cytoplasm; nucleus
Molecular function: ATP-dependent DNA helicase activity; ATP binding; DNA binding; methylated histone residue binding

Protein: Chromodomain-helicase-DNA-binding protein 1 (gene CHD1, UniProt O14646, HMDBP11638, locus 5q15-q21); also called CHD-1, ATP-dependent helicase CHD1